MAP1LC3B (Homo sapiens): relations recorded in Comparative Toxicogenomics Database
Gene-to-gene relations here were derived automatically, often by joining two papers through a shared chemical. They need not mean that one gene acts on the other.

MAP1LC3B changes the state of CASP3 [PMID 20104024]; CASP8 [PMID 20104024]; CASP9 [PMID 20104024]; KEAP1 [PMID 38000454]; NFKBIA [PMID 24085292]; PARP1 [PMID 38000454]; SQSTM1 [PMID 38000454].
MAP1LC3B controls expression of BMP2 [PMID 23111315]; NFE2L2 [PMID 38000454]; RUNX2 [PMID 23111315]; SQSTM1 [PMID 38000454].
MAP1LC3B has its expression controlled by ACVRL1 [PMID 34524572]; AHR [PMID 31676321]; AKT1 [PMID 31874162]; ATF4 [PMID 30025493, 32397857, 37976928]; ATG5 [PMID 21976531, 24145604, 25301941, 26879310, 29938581, 30025493]; ATG7 [PMID 30025493]; BECN1 [PMID 24145604, 25301941]; CAT [PMID 35872226]; CREBBP [PMID 33097607]; CYP7A1 [PMID 28275691]; DAPK2 [PMID 28978663]; DDIT3 [PMID 30025493]; DDIT4 [PMID 37976928]; E2F4 [PMID 20479004]; EGR1 [PMID 20479004]; EP300 [PMID 33097607]; KISS1 [PMID 32043704]; LGALS1 [PMID 30365942]; MIR21 [PMID 27107786, 34524572]; MIR29A [PMID 36174668]; NFE2L2 [PMID 32111854]; NORAD [PMID 37406984]; OSGIN1 [PMID 29248574]; PIK3CA [PMID 20453058]; PIN1 [PMID 20479004].
MAP1LC3B has its expression controlled by PTEN [PMID 27107786]; SESN2 [PMID 34405320]; SIRT1 [PMID 24145604]; SLC2A4 [PMID 34904774]; STK11 [PMID 21191146]; TFE3 [PMID 32439580]; TFEB [PMID 29307831]; TNF [PMID 24145604, 33609687]; TP73 [PMID 28978663]; TSC2 [PMID 31676321]; UCA1 [PMID 29248574].
MAP1LC3B has its state changed by ABCB1 [PMID 15112361, 28251795]; ABCC1 [PMID 12018890, 23052202, 30677399]; ADORA2A [PMID 30555576]; ALDH1A1 [PMID 28722353]; AQP9 [PMID 15336539, 16968895, 19100828, 23563754, 25953102, 30677399]; ATF6 [PMID 37148176]; ATG5 [PMID 23680031, 27635674, 29743969]; ATG7 [PMID 17881280, 20593179, 34238121]; ATP6V0D1 [PMID 31648047]; BECN1 [PMID 15331731, 16420522, 17683935, 17881280, 17935992, 17984323 and 13 more]; BNIP3L [PMID 36070022]; CSF3 [PMID 22940758, 30677399]; CSNK2A1 [PMID 37156403]; DDIT3 [PMID 37741534]; DEK [PMID 28558019, 30677399]; EVA1A [PMID 36078115]; FOXO1 [PMID 33146789]; FOXO3 [PMID 33146789]; FUNDC1 [PMID 36070022]; GAL3ST1 [PMID 23880069]; MEG3 [PMID 34608745]; NDRG1 [PMID 28906492]; NFE2L2 [PMID 32111854]; NOD2 [PMID 23880069]; NR1I2 [PMID 29908302].
MAP1LC3B has its state changed by NUPR1 [PMID 31319114]; PARP1 [PMID 34826546]; PGAM5 [PMID 37156403]; PRKAA1 [PMID 31900833]; PRKD2 [PMID 37951334]; SIRT1 [PMID 34826546]; SIRT3 [PMID 30555576]; SLC22A1 [PMID 24947867, 28251795]; SLC2A1 [PMID 17064664, 30677399]; SLCO1A2 [PMID 24947867, 28251795]; SLCO1B1 [PMID 24947867, 28251795]; SLCO1B3 [PMID 24947867, 28251795]; SLCO2A1 [PMID 24947867, 28251795]; SLCO2B1 [PMID 24947867, 28251795]; SLCO5A1 [PMID 24947867, 28251795]; STK11 [PMID 36843289]; TNF [PMID 33609687]; TOP2A [PMID 37393350]; TSC2 [PMID 17881280].
MAP1LC3B is affected by (+)-Tetrandrine [PMID 26822499]; (-)-demecolcine [PMID 23649840]; (-)-epigallocatechin 3-gallate [PMID 22079256, 32512070]; 1-nitropyrene [PMID 29078374]; 2,2',5,5'-tetrachlorobiphenyl [PMID 29518472]; 2-(2-amino-3-methoxyphenyl)chromen-4-one [PMID 20479004]; 2-amino-14,16-dimethyloctadecan-3-ol [PMID 32044396]; 2-deoxy-D-glucose [PMID 20593179]; 2-hydroxyethyl methacrylate [PMID 28184909]; 2-hydroxylinoleic acid [PMID 32397857]; 3-chloropropane-1,2-diol [PMID 35149085]; 3-methyladenine [PMID 20962572, 22322152, 23680031, 24145604, 25639782, 28251795 and 22 more]; 4,5,6,7-TETRABROMOBENZOTRIAZOLE [PMID 37156403]; 4-hydroxyphenyl retinamide [PMID 16671099, 28973697]; 4-methoxy-TEMPO [PMID 28993908]; 4-phenylbutyric acid [PMID 30025493, 36058351, 36640941, 36700298, 37148176, 37741534]; 5-aza-2'-deoxycytidine [PMID 19577553, 30673822]; 6-chloro-2,3,4,9-tetrahydro-1H-carbazole-1-carboxamide [PMID 24145604]; AZD4547 [PMID 26853465]; Alpinetin [PMID 31676321]; Arsenic [PMID 27413109, 29248574, 32525701]; Arsenic Trioxide [PMID 28978663, 29307831, 29705899, 29743969, 30032600, 30225639 and 9 more]; Bafilomycin B1 [PMID 30673822]; Bisphenol B [PMID 34186270]; CGP 52608 [PMID 28238834].
MAP1LC3B is affected by CGS-21680 [PMID 30555576]; CH-223191 [PMID 31676321]; Calpeptin [PMID 19848398]; Copper [PMID 20971185, 24690739, 25301941]; Cryptotanshinone [PMID 28600121]; D-mannopyranose [PMID 20593179]; Dehydroeburicoic acid [PMID 19848398]; Delta(9)-tetrahydrocannabinol [PMID 27635674]; FREE Fe [PMID 25301941, 34826546]; Glucose [PMID 34580807]; Iron [PMID 25301941, 34826546]; LY294002 [PMID 35123989]; N(alpha)-methyl-L-tryptophan [PMID 31054353]; N-acetyl-L-cysteine [PMID 20543569, 25301941, 28600121, 29247770, 29307831, 31319114 and 9 more]; N-benzyloxycarbonyl-L-leucyl-L-leucyl-L-leucinal [PMID 26409479, 33609687]; N-methyl-4-phenylpyridinium [PMID 36078115, 36174668, 36629037]; Naftopidil [PMID 29374705]; Ophiopogonin D [PMID 35905946]; Resveratrol [PMID 23680031, 23750556, 24095927, 24145604, 26969377, 32619457]; S-butyl-DL-homocysteine (S,R)-sulfoximine [PMID 34580807]; SCH772984 [PMID 35123989]; Silver [PMID 26014281, 28987793]; Triptolide [PMID 31218727]; U0126 [PMID 19577553, 27107786, 34580807, 34634291]; Vincristine [PMID 23649840].
MAP1LC3B is affected by Zinc deficiency [PMID 18593933]; acadesine [PMID 33002460]; acrolein [PMID 34238121]; acrylamide [PMID 32763439]; aflatoxin B1 [PMID 27153756, 35304092, 35810998]; all-trans-retinoic acid [PMID 28978663, 29743969, 33167477]; aloxistatin [PMID 27635674, 32397857, 33124469]; alpha-amanitin [PMID 37329965]; amiodarone [PMID 25881747, 32651653]; ammonium chloride [PMID 29908302, 31927068, 35504338]; amsacrine [PMID 37451322]; anthra[1,9-cd]pyrazol-6(2H)-one [PMID 35130734]; antimycin A [PMID 33512557]; apigenin [PMID 29247770]; aristolochic acid A [PMID 33212167]; arsenite(3-) [PMID 33097607, 34929507]; artesunate [PMID 33002460]; atazanavir sulfate [PMID 32152650]; auramine O [PMID 28722353]; bafilomycin A1 [PMID 23880069, 24145604, 25301941, 26853465, 27305347, 29248574 and 17 more]; belinostat [PMID 19606018]; benzo[a]pyrene [PMID 22228805, 22316170]; benzo[a]pyrene diol epoxide I [PMID 19150397, 20382639]; berberine [PMID 36070022]; beta-ionone [PMID 36843289].
MAP1LC3B is affected by beta-lapachone [PMID 21035436]; betulinic acid [PMID 30136359]; bisphenol A [PMID 21786754, 25181051, 29275510, 30903817, 31266599, 34281243 and 2 more]; bisphenol F [PMID 34186270]; brefeldin A [PMID 32397857]; buprofezin [PMID 36287832]; butanal [PMID 26079696]; butein [PMID 35130734]; cadmium atom [PMID 31319114]; cadmium dichloride [PMID 25639782, 34580807, 35843418]; caffeine [PMID 30555576]; calcidiol [PMID 34255241]; capivasertib [PMID 26853465]; carteolol [PMID 37120125]; chenodeoxycholic acid [PMID 32152650]; chloropicrin [PMID 26352163]; chloroquine [PMID 17643062, 23880069, 24095927, 24145604, 24161432, 24492484 and 32 more]; cholesterol [PMID 28275691]; cholesteryl ester; chromium(6+) [PMID 30690063]; cisplatin [PMID 19561079, 21191146, 27594783, 29476062, 30365942, 31306688 and 2 more]; clozapine [PMID 36482696]; cobalt dichloride [PMID 19320972, 19376846]; copper(II) chloride [PMID 17211630]; copper(II) sulfate [PMID 19549813].
MAP1LC3B is affected by cordycepin [PMID 36881089]; coumestrol [PMID 19167446]; curcumin [PMID 34634291, 36640941]; cyclosporin A [PMID 20106945, 21632981, 25562108, 32152650, 34681664]; deguelin [PMID 33512557]; deoxycholic acid [PMID 32152650]; deoxynivalenol [PMID 26988607, 34677630]; desferrioxamine B [PMID 25301941, 32687844]; dibenzofuran [PMID 22173198]; dihydroceramide [PMID 32397857]; diisononyl phthalate [PMID 37976928]; diosgenin [PMID 35149085]; dioxygen [PMID 20593179, 33203845]; disodium selenite [PMID 28757135]; disulfiram [PMID 24690739]; dorsomorphin [PMID 23680031, 31900833, 33002460, 33124469, 37329965]; doxorubicin [PMID 26969377, 29803840, 35134463, 37406984]; entinostat [PMID 20962572]; enzalutamide [PMID 32805266]; erlotinib hydrochloride [PMID 30136359]; ethanol [PMID 24095927, 24492484, 25460735, 29524503, 34405320]; ethyl methanesulfonate [PMID 23649840]; everolimus [PMID 32397857]; flavokawain B [PMID 30025493]; formaldehyde [PMID 23649840, 24142868].
MAP1LC3B is affected by garcinol [PMID 36629037]; gingerol [PMID 27451028]; ginsenoside Rg2 [PMID 27305347]; glutathione [PMID 29247770, 34904774]; glycochenodeoxycholic acid [PMID 32152650, 32439580]; glycocholic acid [PMID 32152650]; glycodeoxycholic acid [PMID 32152650]; hexadecanoic acid [PMID 30547786]; hydrogen peroxide [PMID 20044591, 23726866, 27451028, 32043704, 34826546]; hydroquinone [PMID 37148176]; imatinib methanesulfonate [PMID 35182693]; ivermectin [PMID 32959892, 34904774]; juglone [PMID 20479004]; lead(0) [PMID 28903495]; leflunomide [PMID 24136188, 28988120]; levofloxacin [PMID 33609687]; luteolin [PMID 32268164]; maleate [PMID 21976531]; menadione [PMID 19819344]; metformin [PMID 25412314]; methotrexate [PMID 21678067]; methyl methanesulfonate [PMID 23649840]; methylarsonous acid [PMID 23487506]; methylisothiazolinone [PMID 29110394, 31629900]; methylmercury chloride [PMID 27667695, 28001369, 34328791].
MAP1LC3B is affected by metyrapone [PMID 19819344]; miconazole [PMID 32981224]; mitoxantrone [PMID 36216988]; myriocin [PMID 27635674]; naphthoquinone [PMID 23811387]; nefazodone [PMID 24136188, 32152650, 33609687]; nelfinavir [PMID 20594311]; niclosamide [PMID 30258081, 31852899]; nicotinamide [PMID 24145604]; ochratoxin A [PMID 36058351]; olaparib [PMID 34826546]; oleanolic acid [PMID 31306688, 35690101]; oleic acid [PMID 30547786]; paclitaxel [PMID 19815708, 35921949]; palmitoyl glycerol [PMID 37466199]; paracetamol [PMID 21420995, 29067470, 37179516]; paraquat [PMID 26409479, 27220436]; pectolinarigenin [PMID 37393350]; pepstatin A [PMID 21184746, 27635674, 32397857]; perfluorobutyric acid [PMID 37806615]; perfluorooctanoic acid [PMID 26879310, 37806615]; phenobarbital [PMID 19159669]; phorbol 13-acetate 12-myristate [PMID 20479004]; phosphatidylethanolamine; platycodin D [PMID 26078792].
MAP1LC3B is affected by potassium chromate [PMID 22079256, 22714537]; pterostilbene [PMID 34405320]; quercetin [PMID 21632981, 28251795]; raloxifene hydrochloride [PMID 33203845]; rifampicin [PMID 29908302, 31648047]; rotenone [PMID 30673822, 31648047, 37156403]; sepantronium [PMID 31837377]; sertraline [PMID 33124469]; sevoflurane [PMID 35472370]; silicon dioxide [PMID 23806026, 25895662]; simvastatin [PMID 25412314]; sirolimus [PMID 18640276, 19815708, 21212465, 21681844, 23680031, 24445604 and 16 more]; sodium arsenite [PMID 19072884, 19577553, 26432159, 27107786, 27413109, 28595984 and 2 more]; sulforaphane [PMID 32111854]; tamoxifen [PMID 20594311, 25301941]; taurine [PMID 30237538, 30677399]; tebufenpyrad [PMID 33512557]; temozolomide [PMID 19567134]; tert-butyl hydroperoxide [PMID 15336504]; thalidomide [PMID 19567134]; thapsigargin [PMID 25639782]; thifluzamide [PMID 33512557]; titanium dioxide [PMID 31927068]; toosendanin [PMID 34742683]; trametinib [PMID 30339727].
MAP1LC3B is affected by trichostatin A [PMID 19606018, 20543569, 20962572, 28542535, 29476062]; triclosan [PMID 34681664]; trifloxystrobin [PMID 27853101]; trovafloxacin [PMID 33609687]; tungsten molecular entity [PMID 28666766]; tunicamycin [PMID 20593179, 20962572, 36640941]; urethane [PMID 28818685]; valproic acid [PMID 17292431, 17963808, 20546886, 21318169, 21427059, 22083351 and 4 more]; vorinostat [PMID 17881280, 20543569, 20962572, 22083351, 29476062]; zinc oxide [PMID 29289694, 32951350, 34766255].
MAP1LC3B is in a complex with BNIP3; FOXO1; RORA.